Data on one enzyme class from the literature (BRENDA)
Reaction: (2E,6E)-farnesyl diphosphate = sesquithujene + diphosphate

Substrates and products:
- (2E,6E)-farnesyl diphosphate -> sesquithujene + diphosphate (product: sesquithujene is the major product, the enzyme also produces (S)-beta-bisabolene, and the minor products 7-epi-sesquithujene, (Z)-alpha-bergamotene, (E)-alpha-bergamotene, sesquisabinene B, sesquisabinene A, and (E)-beta-farnesene); Zea mays [Koellner 2004]
- geranyl diphosphate -> (S)-(-)-limonene + diphosphate (product: main product is (S)-(-)-limonene, minor products are alpha-thujene, beta-myrcene, (+)-sabinene, (-)-sabinene, alpha-terpinene, (E)-beta-ocimene, beta-phellandrene, alpha-terpinolene, gamma-terpinene, sabinene hydrate, (R)-(-)-linalool, and (S)-(1)-linalool); Zea mays [Koellner 2004]

Metals and ions:
- no enzyme activity in the presence of Ca2+, Cd2+, Co2+, Cu2+, Ni2+, and Zn2+; Zea mays [Koellner 2004]
- Mg2+ (either Mg2+ or Mn2+ is required for activity, the optimum is 5 mM Mg2+); Zea mays [Koellner 2004]
- Mn2+ (either Mg2+ or Mn2+ is required for activity, the optimum is 0.25 mM Mg2+); Zea mays [Koellner 2004]

Source tissue:
- husk (highest expression); Zea mays [Koellner 2004]
- leaf (ear leaf); Zea mays [Koellner 2004]

Cloning:
- expressed in Escherichia coli BL21(DE3) cells; Zea mays [Koellner 2004]

Purification:
- Econopac 10DG column chromatography and Strep-Tactine affinity column chromatography; Zea mays [Koellner 2004]

Enzyme: EC 4.2.3.102: sesquithujene synthase.
Class: Lyases > Carbon-oxygen lyases > Acting on phosphates
Synonyms: TPS5, TPS5-Del1
KEGG pathways: Biosynthesis of secondary metabolites; Monoterpenoid biosynthesis
MetaCyc pathways: (4R)-carvone biosynthesis; fenchol biosynthesis II; menthol biosynthesis; monoterpene biosynthesis; oleoresin monoterpene volatiles biosynthesis; perillyl aldehyde biosynthesis
Protein:
- variety Delprim; Zea mays [Koellner 2004]
Names used:
- TPS5; Zea mays [Koellner 2004]
- TPS5-Del1; Zea mays [Koellner 2004]

References:
[Koellner 2004] Koellner, T.; Schnee, C.; Gershenzon, J.; Degenhardt, J. The variability of sesquiterpenes emitted from two Zea mays cultivars is controlled by allelic variation of two terpene synthase genes encoding stereoselective multiple product enzymes (2004), Plant Cell, 16, 1115-1131.